Possible Homo sapiens genes, matched automatically to the figure's text: CA4, WTAP, CTNNB1, WT1

Caption: Proposed mechanistic scheme of CA4 suppressing the Wnt signalling pathway in colorectal cancer. CA4 promoted Wilms’ tumour 1-associating protein (WTAP) degradation by stimulating polyubiquitination, which in turn releases WT1 and therefore promotes the interaction between WT1 and TBL1 promoter. Induction of TBL1 mediates the degradation of β-catenin, and therefore suppresses the Wnt signalling pathway.
Paper: Carbonic anhydrase IV inhibits colon cancer development by inhibiting the Wnt signalling pathway through targeting the WTAP–WT1–TBL1 axis. Jingwan Zhang, et al. Gut. 2016 Sep;65(9):1482-1493. PMC5036249, Figure 7
Pathway figure: Proposed mechanistic scheme of CA4 suppressing the Wnt signalling pathway in colorectal cancer
